Pyridoxal 5'-phosphate biosynthesis in Phaseolus vulgaris (Kidney bean) (French bean)

Class: Cofactor biosynthesis

Member: Pyridoxal 5'-phosphate synthase subunit PDX1, gene PDX1, UniProt Q9FT25, EC 4.3.3.6
  aldehydo-D-ribose 5-phosphate + D-glyceraldehyde 3-phosphate + L-glutamine = pyridoxal 5'-phosphate + L-glutamate + phosphate + 3 H2O + H(+) [RHEA:31507]
